MNXR206004: reaction in the MetaNetX namespace

Reaction: Losartan-M2 (MNXM1560666) [side 1] = Losartan-M2 (MNXM1560666) [side 2]
Mass and charge balanced. Transport between compartments.

The same reaction in each source database:
- VMH LSTNM2itr: Losartan-M2 [cytosol] => Losartan-M2 [endoplasmic reticulum]
- VMH LSTNM2tev: Losartan-M2 [cytosol] => Losartan-M2 [extracellular]
